# Dolichyl D-mannosyl phosphate dependent mannosyltransferases
Organism: Homo sapiens
Source: HGNC, mainclass

Members (9):
1. ALG12, ALG3, ALG9, PIGB, PIGM, PIGV, PIGZ, POMT1, POMT2